Ifosfamide
Rattus norvegicus, Comparative Toxicogenomics Database, MeSH D007069

Ifosfamide results in increased activity of protein:
- Ache, Bche, Casp3, Mapk8, Nos1 (PMID 31722249)

Ifosfamide results in increased expression of protein:
- Fos, Gfap, Tnf, Tp53 (PMID 31722249)
- Ptgs2 (PMID 17638016)

Ifosfamide results in decreased expression of mRNA:
- Bcl2, Cat, Gpx1 (PMID 23213347)
- Slc22a5 (PMID 22701146)

Ifosfamide results in increased expression of mRNA:
- Casp3, Casp9, Nos2 (PMID 23213347)
- Bdnf (PMID 31722249)

Ifosfamide results in increased secretion of protein:
- Il1b, Il6, Tnf (PMID 17481685)

Ifosfamide results in decreased expression of protein:
- Nfe2l2 (PMID 31722249)
- Slc22a5 (PMID 22701146)

Ifosfamide results in decreased activity of protein:
- Cat (PMID 31722249)

Interactions in context:
- morin inhibits the reaction [Ifosfamide results in increased activity of ACHE protein] (PMID 31722249)
- morin inhibits the reaction [Ifosfamide results in increased activity of BCHE protein] (PMID 31722249)
- Carnitine inhibits the reaction [Ifosfamide results in decreased expression of BCL2 mRNA] (PMID 23213347)
- morin inhibits the reaction [Ifosfamide results in decreased expression of BCL2 mRNA] (PMID 31722249)
- morin inhibits the reaction [Ifosfamide results in increased expression of BDNF mRNA] (PMID 31722249)
- Carnitine inhibits the reaction [Ifosfamide results in increased expression of CASP3 mRNA] (PMID 23213347)
- morin inhibits the reaction [Ifosfamide results in increased activity of CASP3 protein] (PMID 31722249)
- Carnitine inhibits the reaction [Ifosfamide results in increased expression of CASP9 mRNA] (PMID 23213347)
- Carnitine inhibits the reaction [Ifosfamide results in decreased expression of CAT mRNA] (PMID 23213347)
- morin inhibits the reaction [Ifosfamide results in decreased activity of CAT protein] (PMID 31722249)
- [CYP2B1 co-treated with CDA] results in increased susceptibility to Ifosfamide (PMID 10811482)
- [CYP2B1 co-treated with CDA] results in increased susceptibility to [Ifosfamide co-treated with Fluorouracil] (PMID 10811482)
- CYP2B1 protein mutant form results in increased hydroxylation of Ifosfamide (PMID 15102956)
- CYP2B1 protein results in increased metabolism of Ifosfamide (PMID 15102956)
- CYP2B1 results in increased activity of Ifosfamide (PMID 2272335, 9592392)
- CYP2B1 results in increased metabolism of Ifosfamide (PMID 10415877)
- CYP2B1 results in increased susceptibility to Ifosfamide (PMID 10415877, 2272335, 7834628)
- Metyrapone inhibits the reaction [CYP2B1 results in increased susceptibility to Ifosfamide] (PMID 7834628)
- Mitomycin affects the reaction [CYP2B1 results in increased susceptibility to Ifosfamide] (PMID 10415877)
- CYP3A23-3A1 protein results in increased hydroxylation of Ifosfamide (PMID 15919850)
- morin inhibits the reaction [Ifosfamide results in increased expression of FOS protein] (PMID 31722249)
- morin inhibits the reaction [Ifosfamide results in increased expression of GFAP protein] (PMID 31722249)
- Carnitine inhibits the reaction [Ifosfamide results in decreased expression of GPX1 mRNA] (PMID 23213347)
- Resveratrol inhibits the reaction [Ifosfamide results in increased secretion of IL1B protein] (PMID 17481685)
- Resveratrol inhibits the reaction [Ifosfamide results in increased secretion of IL6 protein] (PMID 17481685)
- morin inhibits the reaction [Ifosfamide results in increased activity of MAPK8 protein] (PMID 31722249)
- morin inhibits the reaction [Ifosfamide results in decreased expression of NFE2L2 protein] (PMID 31722249)
- morin inhibits the reaction [Ifosfamide results in increased activity of NOS1 protein] (PMID 31722249)
- Carnitine inhibits the reaction [Ifosfamide results in increased expression of NOS2 mRNA] (PMID 23213347)
- Etoricoxib inhibits the reaction [Ifosfamide results in increased expression of PTGS2 protein] (PMID 17638016)
- Indomethacin inhibits the reaction [Ifosfamide results in increased expression of PTGS2 protein] (PMID 17638016)
- Pentoxifylline inhibits the reaction [Ifosfamide results in increased expression of PTGS2 protein] (PMID 17638016)
- Thalidomide inhibits the reaction [Ifosfamide results in increased expression of PTGS2 protein] (PMID 17638016)
- morin inhibits the reaction [Ifosfamide results in increased expression of TNF protein] (PMID 31722249)
- Resveratrol inhibits the reaction [Ifosfamide results in increased secretion of TNF protein] (PMID 17481685)
- morin inhibits the reaction [Ifosfamide results in increased expression of TP53 protein] (PMID 31722249)

Effects on cell and tissue processes:
- Ifosfamide results in increased carbonate dehydratase activity, in Brain (PMID 31722249)
- morin inhibits the reaction [Ifosfamide results in increased carbonate dehydratase activity], in Brain (PMID 31722249)
- Ifosfamide affects glutathione biosynthetic process, in Brain (PMID 31722249)
- [Ifosfamide affects glutathione biosynthetic process] which results in decreased abundance of Glutathione, in Brain (PMID 31722249)
- morin inhibits the reaction [[Ifosfamide affects glutathione biosynthetic process] which results in decreased abundance of Glutathione], in Brain (PMID 31722249)
- Ifosfamide results in decreased glutathione peroxidase activity, in Brain (PMID 31722249)
- morin inhibits the reaction [Ifosfamide results in decreased glutathione peroxidase activity], in Brain (PMID 31722249)
- Ifosfamide affects lipid catabolic process, in Brain (PMID 31722249)
- [Ifosfamide affects lipid catabolic process] which results in increased abundance of Malondialdehyde, in Brain (PMID 31722249)
- morin inhibits the reaction [[Ifosfamide affects lipid catabolic process] which results in increased abundance of Malondialdehyde], in Brain (PMID 31722249)
- Agmatine inhibits the reaction [Ifosfamide results in decreased oxidative phosphorylation], in Kidney Cortex, Mitochondria (PMID 16885387)
- Ifosfamide results in decreased oxidative phosphorylation, in Kidney Cortex, Mitochondria (PMID 16885387)
- Ifosfamide results in decreased superoxide dismutase activity, in Brain (PMID 31722249)
- morin inhibits the reaction [Ifosfamide results in decreased superoxide dismutase activity], in Brain (PMID 31722249)
